Caption: Schematic representation of the gustatory pathway, depicting the major central synaptic relays and their connections with structures involved in metabolic, reward and learning, and memory processes. The lingual application of a long-chain fatty acid will trigger signaling events via CD36, localized in the circumvallate papillae. The gustatory information on dietary lipids will be conveyed to the NST via cranial nerves VII and IX. The NST that serves as the relay structure of the peripheral information will send the gustatory information to different brain areas, as mentioned in the Discussion section. Acb, accumbens nucleus; AI, agranular insular cortex; Arc, arcuate nucleus; BLA, basolateral amygdaloid nucleus; CeA, central amygdaloid nucleus; GI/DI, granular/dysgranular insular cortex; Hbn, habenula; Hipp, hippocampus; mPFC, medial prefrontal cortex; NST, nucleus of the solitary tract; PBN, parabrachial nucleus; PSTN/CbN, parasubthalamic nucleus/calbindin nucleus; VPM, ventral posteromedial thalamic nucleus; VPMPC, ventroposterior medialis parvocellularis; VTA, ventral tegmental area (adapted from Reference []).
Paper: Fatty Acid Lingual Application Activates Gustatory and Reward Brain Circuits in the Mouse. Yvan Peterschmitt, et al. Nutrients. 2018 Sep;10(9):1246. PMC6163273, F4
Pathway figure: The gustatory pathway, depicting the major central synaptic relays and their connections with structures involved in metabolic, reward and learning, and memory processes
